Organism: Oryza sativa subsp. japonica (Rice)

Member: Probable 3-beta-hydroxysteroid-Delta(8),Delta(7)-isomerase, gene Os01g0103600, UniProt Q9FTZ2, EC 5.3.3.5
  lathosterol = 5alpha-cholest-8-en-3beta-ol [RHEA:15281]
  Location: Endoplasmic reticulum membrane; Multi-pass membrane protein
  Function: Catalyzes the conversion of Delta(8)-sterols to their corresponding Delta(7)-isomers.
Member: Cycloartenol-C-24-methyltransferase 1, gene Smt1-1 (Os07g0206700), UniProt Q6ZIX2, EC 2.1.1.41
  zymosterol + S-adenosyl-L-methionine = fecosterol + S-adenosyl-L-homocysteine + H(+) [RHEA:21128]
  Function: Catalyzes the methyl transfer from S-adenosyl-methionine to the C-24 of cycloartenol to form 24-methylene cycloartenol.
Member: 24-methylenesterol C-methyltransferase 2, gene Smt2-1 (Os03g0136200), UniProt O82427, EC 2.1.1.143
  24-methylidenelophenol + S-adenosyl-L-methionine = (Z)-24-ethylidenelophenol + S-adenosyl-L-homocysteine + H(+) [RHEA:21044]
  Location: Membrane; Single-pass membrane protein
  Function: Catalyzes the methyl transfer from S-adenosyl-methionine to the methylene group of 24-methylene lophenol to form 24-ethylidene lophenol.

Pathway: sterol biosynthesis (steroid biosynthesis) in Oryza sativa subsp. japonica (Rice).
